Curated chemical-gene interactions, Comparative Toxicogenomics Database
Organism: Rattus norvegicus

The compound results in increased phosphorylation of protein:
- Mapk1, Mapk3 (PMID 26212861)

The compound affects the localization of protein:
- Hsf1 (PMID 26212861)

Compound: ligustilide (MeSH C027820)
